O-(5'-adenylyl)-L-tyrosyl-[protein] (cpd42571) in ModelSEED biochemistry

Formed in:
- ATP + L-tyrosyl-[protein] <=> PPi + O-(5'-adenylyl)-L-tyrosyl-[protein] (rxn53676)
Consumed in:
- ATP + O-(5'-adenylyl)-L-tyrosyl-[protein] <=> PPi + O-[5'-(adenylyl-(5'->3')-adenylyl)]-L-tyrosyl-[protein] (rxn56105)